MNXR157603: Galactolipid galactosyltransferase(20:5(5Z,8Z,11Z,14Z,17Z)/16:1(9Z))

Reaction: Digalactosyl-diacylglycerol(20:5(5Z,8Z,11Z,14Z,17Z)/16:1(9Z)) (MNXM1092845) + 1,2-Diacyl-sn-glycerol (dihexadec-9-enoyl, n-C16:1) (MNXM3774) = 1,2-Diacyl-3-O-galactosyl-sn-glycerol(20:5(5Z,8Z,11Z,14Z,17Z)/16:1(9Z)) (MNXM1093378) + 1,2-Diacyl-3-beta-D-galactosyl-sn-glycerol (n-C16 1) (MNXM146469)
Not balanced or not checked.
Compounds:
- Digalactosyl-diacylglycerol(20:5(5Z,8Z,11Z,14Z,17Z)/16:1(9Z)) (MNXM1092845; biggM:dgdg205n31619Z)
- 1,2-Diacyl-sn-glycerol (dihexadec-9-enoyl, n-C16:1) (MNXM3774; biggM:12dgr161), C35H64O5, charge 0, SMILES CCCCCCC=CCCCCCCCC(=O)OCC(CO)OC(=O)CCCCCCCC=CCCCCCC
- 1,2-Diacyl-3-O-galactosyl-sn-glycerol(20:5(5Z,8Z,11Z,14Z,17Z)/16:1(9Z)) (MNXM1093378; biggM:mgdg205n31619Z)
- 1,2-Diacyl-3-beta-D-galactosyl-sn-glycerol (n-C16 1) (MNXM146469; biggM:mgdg161)

The same reaction in each source database:
- BiGG GGGT_EPA_HDE_4_h (Galactolipid galactosyltransferase(20:5(5Z,8Z,11Z,14Z,17Z)/16:1(9Z))): 1,2-Diacyl-sn-glycerol (dihexadec-9-enoyl, n-C16:1) + Digalactosyl-diacylglycerol(20:5(5Z,8Z,11Z,14Z,17Z)/16:1(9Z)) = 1,2-Diacyl-3-beta-D-galactosyl-sn-glycerol (n-C16 1) + 1,2-Diacyl-3-O-galactosyl-sn-glycerol(20:5(5Z,8Z,11Z,14Z,17Z)/16:1(9Z))
